MNXR132537: type 1 galactoside alpha-(1,2)-fucosyltransferase

Reaction: GDP + Gal-beta1->3(Fuc-alpha1->2)GlcNAc-beta1->3Gal-beta1->4Glc = GDP-L-fucose + Gal-beta1->3GlcNAc-beta1->3Gal-beta1->4Glc
Not balanced or not checked.
EC numbers: 2.4.1.69 (type 1 galactoside alpha-(1,2)-fucosyltransferase)

The same reaction in each source database:
- SABIO-RK 14008: GDP-L-fucose + Gal-beta1->3GlcNAc-beta1->3Gal-beta1->4Glc = GDP + Gal-beta1->3(Fuc-alpha1->2)GlcNAc-beta1->3Gal-beta1->4Glc
